MNXR180183: TR_met241_c_r

Reaction: O-1-Alk-1-enyl-2-acyl-sn-glycero-3-phosphoethanolamine (MNXM728258) [side 1] = O-1-Alk-1-enyl-2-acyl-sn-glycero-3-phosphoethanolamine (MNXM728258) [side 2]
Mass and charge balanced. Transport between compartments.
Compounds:
- O-1-Alk-1-enyl-2-acyl-sn-glycero-3-phosphoethanolamine (MNXM728258; keggC:C04756), C8H14NO7P*2, charge 0, SMILES [*]/C=C\OCC(COP(=O)(O)OCCN)OC([*])=O

The same reaction in each source database:
- ModelSEED rxn32537 (TR_met241_c_r): Plasmenylethanolamine [inside] = Plasmenylethanolamine [outside]
- ModelSEED rxn32538 (TR_met241_c_p): Plasmenylethanolamine [inside] = Plasmenylethanolamine [outside]
- ModelSEED rxn32539 (TR_met241_c_v): Plasmenylethanolamine [inside] = Plasmenylethanolamine [outside]
